Organism: Homo sapiens

Ligands in cell-cell communication lists:
- FGF2 (Fibroblast growth factor 2): listed by Cellinker (via LIANA)

Receptor: THBS2
Protein name: Thrombospondin-2